Relations of Homo sapiens TECR in HumanCyc, through Pathway Commons
These relations were computed from reaction records, so a cited paper may support only one of the underlying steps.

TECR catalyses a step that precedes the step catalysed by AWAT1 [PMID 12482854]; AWAT2 [PMID 12482854]; CERS2 [PMID 12482854, 18165233, 20110363]; CERS4 [PMID 12482854, 12912983].
TECR controls consumption of very long-chain 2,3,4-saturated fatty acyl CoA(4-).